RHEA:21492: o-pyrocatechuate decarboxylase

Enzyme classification: EC 4.1.1.46, o-pyrocatechuate decarboxylase
Equation: 2,3-dihydroxybenzoate + H(+) = catechol + CO2
Left side:
- 2,3-dihydroxybenzoate: CHEBI:36654; formula C7H5O4, charge -1; SMILES O=C([O-])c1cccc(O)c1O
- H(+) [hydron]: CHEBI:15378; formula H, charge 1; SMILES [H+]
Right side:
- catechol: CHEBI:18135; formula C6H6O2, charge 0; SMILES Oc1ccccc1O
- CO2 [carbon dioxide]: CHEBI:16526; formula CO2, charge 0; SMILES O=C=O
Reaction SMILES (left to right): O=C([O-])C1=CC=CC(O)=C1O.[H+]>>OC1=C(O)C=CC=C1.O=C=O
Status: approved, chemically balanced.
Gene Ontology function: GO:0050150 o-pyrocatechuate decarboxylase activity
Cross-references: MetaCyc O-PYROCATECHUATE-DECARBOXYLASE-RXN; KEGG R00821

Enzymes curated in Swiss-Prot (5 proteins, 5 organisms):
- Agrobacterium radiobacter: rdc, Gamma-resorcylate decarboxylase (Q60FX6; experimental; PMID:15474471)
- Polaromonas sp. (strain JS666 / ATCC BAA-500): Bpro_2061, Gamma-resorcylate decarboxylase (Q12BV1; experimental; PMID:29283551)
- Rhizobium sp. (strain MTP-10005): graF, Gamma-resorcylate decarboxylase (Q60GU1; experimental; PMID:15466039)
- Aspergillus niger: 2,3-dihydroxybenzoate decarboxylase (P80346)
- Aspergillus oryzae (strain ATCC 42149 / RIB 40) (Yellow koji mold): AO090005000447, 2,3-dihydroxybenzoate decarboxylase (P80402)

Literature: PMID:8620029, PMID:7601088, PMID:6066253
